Curated chemical-gene interactions, Comparative Toxicogenomics Database
Organism: Rattus norvegicus

The compound results in increased activity of protein:
- Glb1, Gusb (PMID 7459223)

Interactions in context:
- desmethylmisonidazole inhibits the reaction [POR protein results in increased metabolism of the compound] (PMID 6802140)
- Flavins promotes the reaction [POR protein results in increased metabolism of the compound] (PMID 6802140)
- Nitrofurantoin inhibits the reaction [POR protein results in increased metabolism of the compound] (PMID 6802140)
- Nitrofurazone inhibits the reaction [POR protein results in increased metabolism of the compound] (PMID 6802140)
- Paraquat promotes the reaction [POR protein results in increased metabolism of the compound] (PMID 6802140)
- POR protein results in increased metabolism of the compound (PMID 6802140)

Compound: Misonidazole (MeSH D008920)
